Organism: Lactobacillus brevis ATCC 367
Source: RegPrecise 3
Regulator type: RNA regulatory element
Size: 1 genes in 1 operons
Method: comparative genomics reconstruction; positions are relative to the first gene's start codon

Regulated operons:
Operon thrS
  Element: CAAAAGAGCTATGAC... at -280 (score 60.2)
  thrS (LVIS_1036): Threonyl-tRNA synthetase (EC 6.1.1.3)

Regulon: T-box(Thr) regulon
Biological process: Amino acid metabolism
Effector: Thr-tRNA
Regulator family: RF00230
Regulog: T-box(Thr) - Lactobacillaceae
